Target: ZNF778
Organism: Homo sapiens
Identifier: Q96MU6
Protein name: Zinc finger protein 778

Regulation collected from pathway and interaction resources:
1. Transcription factors without a cited paper, each regulates transcription of ZNF778: STAT1 [KEGG, PAZAR, DoRothEA confidence A]

Intercellular roles and location: intracellular